Organism: Homo sapiens
EC: 7.2.2.10
Location: Endoplasmic reticulum membrane; Multi-pass membrane protein; Multi-pass membrane protein; Multi-pass membrane protein; Sarcoplasmic reticulum membrane; Nucleus membrane
General function: Involved in ATP binding
Specific function: This magnesium-dependent enzyme catalyzes the hydrolysis of ATP coupled with the transport of calcium. Transports calcium ions from the cytosol into the sarcoplasmic/endoplasmic reticulum lumen. Contributes to calcium sequestration involved in muscular excitation/contraction.
Domains: Hydrolase (PF00702), E1-E2_ATPase (PF00122), Cation_ATPase_C (PF00689), Cation_ATPase_N (PF00690)

Pathways:
Alzheimer disease (map05010); Calcium signaling pathway (map04020); Pancreatic secretion (map04972)

Associated metabolites:
Calcium; Magnesium; Adenosine triphosphate; ADP; Phosphate; Water

Gene Ontology:
Biological process: blood coagulation; ATP biosynthetic process
Cellular component: nuclear membrane; sarcoplasmic reticulum membrane; sarcoplasmic reticulum; platelet dense tubular network membrane; endoplasmic reticulum membrane; integral to membrane
Component: membrane part; membrane; intrinsic to membrane; integral to membrane; cell part
Function: inorganic cation transmembrane transporter activity; catalytic activity; calcium-transporting atpase activity; transmembrane transporter activity; substrate-specific transmembrane transporter activity; ion transmembrane transporter activity; cation transmembrane transporter activity; calcium ion transmembrane transporter activity; di-, tri-valent inorganic cation transmembrane transporter activity; atpase activity, coupled to transmembrane movement of ions; atpase activity, coupled to transmembrane movement of ions, phosphorylative mechanism; hydrolase activity, acting on acid anhydrides, catalyzing transmembrane movement of substances; purine nucleoside binding; binding; hydrolase activity; nucleoside binding; adenyl nucleotide binding; adenyl ribonucleotide binding; atp binding; transporter activity; hydrolase activity, acting on acid anhydrides
Molecular function: calcium-transporting ATPase activity; ATP binding; metal ion binding
Process: calcium ion transport; transport; purine ribonucleoside triphosphate biosynthetic process; metabolic process; nitrogen compound metabolic process; cellular nitrogen compound metabolic process; nucleobase, nucleoside, nucleotide and nucleic acid metabolic process; nucleobase, nucleoside and nucleotide metabolic process; nucleoside phosphate metabolic process; nucleotide metabolic process; purine nucleoside triphosphate biosynthetic process; divalent metal ion transport; di-, tri-valent inorganic cation transport; ion transport; cation transport; establishment of localization; purine nucleotide biosynthetic process; atp biosynthetic process; purine nucleotide metabolic process

References:
PMID 15489334, PMID 16625196, PMID 16959974, PMID 12665801, PMID 8809064, PMID 9593748, PMID 9843705, PMID 8288608

Protein: Sarcoplasmic/endoplasmic reticulum calcium ATPase 3 (gene ATP2A3, UniProt Q93084, HMDBP01255, locus 17p13.3); also called Calcium pump 3, SERCA3, SR Ca(2+)-ATPase 3